Reaction: ATP + 3'-Dephospho-ethyldethia-CoA <-> ADP + Ethyldethia-coenzyme A (SABIO-RK)

Escherichia coli: dephospho-CoA kinase (EC 2.7.1.24). Source: The antibiotic activity of N-pentylpantothenamide results from its conversion to ethyldethia-coenzyme a, a coenzyme a antimetabolite (PMID 12372838).
  - 3'-Dephospho-ethyldethia-CoA + ATP => ADP + Ethyldethia-coenzyme A; rate law Michaelis-Menten; recombinant; pH 7.6, 25 °C; concentration(unknown compound) 0.01 mg/ml, concentration(ATP) 0.005 M, kcat/Km(3'-Dephospho-ethyldethia-CoA) 2.88e+04 ± 7100 M^-1 s^-1, Km(3'-Dephospho-ethyldethia-CoA) 0.000414 ± 9.5e-05 M, concentration(3'-Dephospho-ethyldethia-CoA) 0.00013 to 0.002 M, kcat 12 ± 1 s^-1